Keratan sulfate synthesis in Homo sapiens
Subsystem of Recon3D, a genome-scale metabolic model of Homo sapiens, version 3.01. It holds 59 reactions and 21 genes.

- 2 Uridine-5'-Diphosphate-D-Galactose + Core 4 => 2 H+ + 2 Uridine Diphosphate + Keratan Sulfate Ii Biosynthesis, Precursor 1 in the Golgi apparatus. Beta-N-Acetylglucosaminylglycopeptide Beta-1, 4-Galactosyltransferase, Golgi (EC 2.4.1.38), encoded by B4GALT3 or B4GALT2 or B4GALT2 or B4GALT1 or B4GALT5. PMID 10747980, 12512857, 1903938, 3094506, 3144273, 9405390, 9435216. Keratan sulfate II biosynthesis NCD
- Cytidine-5'-Monophosphate-N-Acetyl-Beta-Neuraminate + Keratan Sulfate Ii Biosynthesis, Precursor 1 => H+ + Keratan Sulfate Ii Boisynthesis, Precursor 2 + Cytidine 5'-Monophosphate in the Golgi apparatus. Beta-Galactoside Alpha-2, 3-Sialyltransferase (EC 2.4.99.4), encoded by ST3GAL4 or ST3GAL1 or ST3GAL2 or ST3GAL1. PMID 10504389, 7901202, 8027041, 8288606, 8920913.
- Uridine-5'-Diphosphate-N-Acetyl-Alpha-D-Glucosamine + Keratan Sulfate Ii Boisynthesis, Precursor 2 => H+ + Uridine Diphosphate + Keratan Sulfate Ii Biosynthesis, Precursor 3 in the Golgi apparatus. N-Acetyllactosaminide Beta-1, 3-N-Acetylglucosaminyltransferase, Golgi Apparatus (EC 2.4.1.149), encoded by B3GNT4 or B3GNT2 or B4GAT1 or QTGAL or B3GNT8 or B3GNT7 or B3GNT8 or B3GNT2 or B3GNT3. PMID 10747980, 11042166, 12061784, 12512857, 15560372, 15620693, 9405606.
- Uridine-5'-Diphosphate-D-Galactose + Keratan Sulfate Ii Biosynthesis, Precursor 3 => H+ + Uridine Diphosphate + Keratan Sulfate Ii Biosynthesis, Precursor 4 in the Golgi apparatus. Beta-N-Acetylglucosaminylglycopeptide Beta-1, 4-Galactosyltransferase, Golgi (EC 2.4.1.38), encoded by B4GALT5 or B4GALT2 or B4GALT3 or B4GALT2 or B4GALT1. PMID 10747980, 12512857, 1903938, 3094506, 3144273, 9405390, 9435216. Keratan sulfate II biosynthesis NCD
- Uridine-5'-Diphosphate-N-Acetyl-Alpha-D-Glucosamine + Keratan Sulfate Ii Biosynthesis, Precursor 4 => H+ + Uridine Diphosphate + Keratan Sulfate Ii Biosynthesis, Precursor 5 in the Golgi apparatus. N-Acetyllactosaminide Beta-1, 3-N-Acetylglucosaminyltransferase, Golgi Apparatus (EC 2.4.1.149), encoded by B3GNT2 or B4GAT1 or B3GNT2 or B3GNT8 or B3GNT7 or B3GNT8 or QTGAL or B3GNT4 or B3GNT3. PMID 10747980, 11042166, 12061784, 12512857, 15560372, 15620693, 9405606.
- Keratan Sulfate Ii Biosynthesis, Precursor 5 + 3'-Phosphoadenylyl Sulfate => H+ + Keratan Sulfate Ii Biosynthesis, Precursor 6 + Adenosine 3,5-Bismonophosphate in the Golgi apparatus. Galactose/N-Acetylglucosamine 6-O-Sulfotransferase, Golgi Apparatus (EC 2.8.2.5), encoded by CHST5 or CHST2 or CHST5 or CHST4 or CHST6. PMID 10330415, 10491328, 10913333, 11278593, 12403612, 12855678, 9722682.
- Uridine-5'-Diphosphate-D-Galactose + Keratan Sulfate Ii Biosynthesis, Precursor 6 => H+ + Uridine Diphosphate + Keratan Sulfate Ii Biosynthesis, Precursor 7 in the Golgi apparatus. Beta-N-Acetylglucosaminylglycopeptide Beta-1, 4-Galactosyltransferase, Golgi (EC 2.4.1.38), encoded by B4GALT3 or B4GALT1 or B4GALT2 or B4GALT2 or B4GALT5. PMID 10747980, 12512857, 1903938, 3094506, 3144273, 9405390, 9435216. Keratan sulfate II biosynthesis NCD
- Uridine-5'-Diphosphate-N-Acetyl-Alpha-D-Glucosamine + Keratan Sulfate Ii Biosynthesis, Precursor 7 => H+ + Uridine Diphosphate + Keratan Sulfate Ii Biosynthesis, Precursor 8 in the Golgi apparatus. N-Acetyllactosaminide Beta-1, 3-N-Acetylglucosaminyltransferase, Golgi Apparatus (EC 2.4.1.149), encoded by B3GNT2 or B4GAT1 or B3GNT2 or B3GNT8 or B3GNT7 or B3GNT8 or QTGAL or B3GNT4 or B3GNT3. PMID 10747980, 11042166, 12061784, 12512857, 15560372, 15620693, 9405606.
- Keratan Sulfate Ii Biosynthesis, Precursor 8 + 3'-Phosphoadenylyl Sulfate => H+ + Keratan Sulfate Ii Biosynthesis, Precursor 9 + Adenosine 3,5-Bismonophosphate in the Golgi apparatus. Galactose/N-Acetylglucosamine 6-O-Sulfotransferase, Golgi Apparatus (EC 2.8.2.5), encoded by CHST5 or CHST2 or CHST5 or CHST4 or CHST6. PMID 10330415, 10491328, 10913333, 11278593, 12403612, 12855678, 9722682.
- Uridine-5'-Diphosphate-D-Galactose + Keratan Sulfate Ii Biosynthesis, Precursor 9 => H+ + Uridine Diphosphate + Keratan Sulfate Ii Biosynthesis, Precursor 10 in the Golgi apparatus. Beta-N-Acetylglucosaminylglycopeptide Beta-1, 4-Galactosyltransferase, Golgi (EC 2.4.1.38), encoded by B4GALT3 or B4GALT1 or B4GALT2 or B4GALT2 or B4GALT5. PMID 10747980, 12512857, 3094506, 3144273, 9405390, 9435216. Keratan sulfate II biosynthesis NCD
- Keratan Sulfate Ii Biosynthesis, Precursor 10 + 3'-Phosphoadenylyl Sulfate => H+ + Adenosine 3,5-Bismonophosphate + Keratan Sulfate Ii (Core 4-Linked) in the Golgi apparatus. Galactose/N-Acetylglucosamine 6-O-Sulfotransferase, Golgi Apparatus (EC 2.8.2.5), encoded by CHST1 or CHST3. PMID 12403612, 8991509, 9405439, 9714738.
- Core 2 + Cytidine-5'-Monophosphate-N-Acetyl-Beta-Neuraminate => H+ + Cytidine 5'-Monophosphate + Keratan Sulfate Ii Biosynthesis, Precursor 1 in the Golgi apparatus. Beta-Galactoside Alpha-2, 3-Sialyltransferase (Core 2) (EC 2.4.99.4), encoded by ST3GAL4 or ST3GAL1 or ST3GAL2 or ST3GAL1. PMID 10504389, 7901202, 8027041, 8288606, 8920913.
- Uridine-5'-Diphosphate-D-Galactose + Keratan Sulfate Ii Biosynthesis, Precursor 1 => H+ + Uridine Diphosphate + Keratan Sulfate Ii Biosynthesis, Precursor 2 in the Golgi apparatus. Beta-N-Acetylglucosaminylglycopeptide Beta-1, 4-Galactosyltransferase, Golgi (EC 2.4.1.38), encoded by B4GALT3 or B4GALT1 or B4GALT2 or B4GALT2 or B4GALT5. PMID 12512857, 1903938, 3094506, 3144273, 9405390, 9435216. Keratan sulfate II biosynthesis NCD
- Uridine-5'-Diphosphate-N-Acetyl-Alpha-D-Glucosamine + Keratan Sulfate Ii Biosynthesis, Precursor 2 => H+ + Uridine Diphosphate + Keratan Sulfate Ii Biosynthesis, Precursor 3 in the Golgi apparatus. N-Acetyllactosaminide Beta-1, 3-N-Acetylglucosaminyltransferase, Golgi Apparatus (EC 2.4.1.149), encoded by B4GAT1 or B3GNT2 or B3GNT7 or B3GNT8 or B3GNT8 or QTGAL or B3GNT3 or B3GNT2 or B3GNT4. PMID 10747980, 11042166, 12061784, 12512857, 15560372, 15620693, 9405606.
- Uridine-5'-Diphosphate-D-Galactose + Keratan Sulfate Ii Biosynthesis, Precursor 3 => H+ + Uridine Diphosphate + Keratan Sulfate Ii Biosynthesis, Precursor 4 in the Golgi apparatus. Beta-N-Acetylglucosaminylglycopeptide Beta-1, 4-Galactosyltransferase, Golgi (EC 2.4.1.38), encoded by B4GALT3 or B4GALT1 or B4GALT2 or B4GALT2 or B4GALT5. PMID 12512857, 1903938, 3094506, 3144273, 9405390, 9435216. Keratan sulfate II biosynthesis NCD
- Uridine-5'-Diphosphate-N-Acetyl-Alpha-D-Glucosamine + Keratan Sulfate Ii Biosynthesis, Precursor 4 => H+ + Uridine Diphosphate + Keratan Sulfate Ii Biosynthesis, Precursor 5 in the Golgi apparatus. N-Acetyllactosaminide Beta-1, 3-N-Acetylglucosaminyltransferase, Golgi Apparatus (EC 2.4.1.149), encoded by B3GNT4 or B3GNT8 or B4GAT1 or QTGAL or B3GNT8 or B3GNT7 or B3GNT3 or B3GNT2 or B3GNT2. PMID 10747980, 11042166, 12061784, 12512857, 15560372, 15620693, 9405606.
- Keratan Sulfate Ii Biosynthesis, Precursor 5 + 3'-Phosphoadenylyl Sulfate => H+ + Keratan Sulfate Ii Biosynthesis, Precursor 6 + Adenosine 3,5-Bismonophosphate in the Golgi apparatus. Galactose/N-Acetylglucosamine 6-O-Sulfotransferase, Golgi Apparatus (EC 3.1.6.12), encoded by CHST5 or CHST2 or CHST5 or CHST4 or CHST6. PMID 10330415, 10491328, 10913333, 11278593, 12403612, 12855678, 9722682.
- Uridine-5'-Diphosphate-D-Galactose + Keratan Sulfate Ii Biosynthesis, Precursor 6 => H+ + Uridine Diphosphate + Keratan Sulfate Ii Biosynthesis, Precursor 7 in the Golgi apparatus. Beta-N-Acetylglucosaminylglycopeptide Beta-1, 4-Galactosyltransferase, Golgi (EC 2.4.1.38), encoded by B4GALT3 or B4GALT1 or B4GALT2 or B4GALT2 or B4GALT5. PMID 12512857, 1903938, 3094506, 3144273, 9405390, 9435216. Keratan sulfate II biosynthesis NCD
- Uridine-5'-Diphosphate-N-Acetyl-Alpha-D-Glucosamine + Keratan Sulfate Ii Biosynthesis, Precursor 7 => H+ + Uridine Diphosphate + Keratan Sulfate Ii Biosynthesis, Precursor 8 in the Golgi apparatus. N-Acetyllactosaminide Beta-1, 3-N-Acetylglucosaminyltransferase, Golgi Apparatus (EC 2.4.1.149), encoded by B3GNT3 or B4GAT1 or B3GNT8 or B3GNT2 or B3GNT4 or B3GNT8 or B3GNT2 or B3GNT7 or QTGAL. PMID 10747980, 11042166, 12061784, 12512857, 15560372, 15620693, 9405606.
- Keratan Sulfate Ii Biosynthesis, Precursor 8 + 3'-Phosphoadenylyl Sulfate => H+ + Keratan Sulfate Ii Biosynthesis, Precursor 9 + Adenosine 3,5-Bismonophosphate in the Golgi apparatus. Galactose/N-Acetylglucosamine 6-O-Sulfotransferase, Golgi Apparatus, encoded by CHST5 or CHST2 or CHST5 or CHST4 or CHST6. PMID 10330415, 10491328, 10913333, 11278593, 12403612, 12855678, 9722682.
- Uridine-5'-Diphosphate-D-Galactose + Keratan Sulfate Ii Biosynthesis, Precursor 9 => H+ + Uridine Diphosphate + Keratan Sulfate Ii Biosynthesis, Precursor 10 in the Golgi apparatus. Beta-N-Acetylglucosaminylglycopeptide Beta-1, 4-Galactosyltransferase, Golgi (EC 2.4.1.38), encoded by B4GALT5 or B4GALT1 or B4GALT2 or B4GALT2 or B4GALT3. PMID 12512857, 1903938, 3094506, 3144273, 9405390, 9435216. Keratan sulfate II biosynthesis NCD
- Keratan Sulfate Ii Biosynthesis, Precursor 10 + 3'-Phosphoadenylyl Sulfate => H+ + Adenosine 3,5-Bismonophosphate + Keratan Sulfate Ii (Core 2-Linked) in the Golgi apparatus. Galactose/N-Acetylglucosamine 6-O-Sulfotransferase, Golgi Apparatus, encoded by CHST1 or CHST3. PMID 12403612, 8991509, 9405439, 9714738.
- Cytidine-5'-Monophosphate-N-Acetyl-Beta-Neuraminate + {[Galactosyl-(1,4)-N-Acetyl-Glucosaminyl-(1,2)-Mannosyl-(1,3)-],[N-Acetyl-Glucosaminyl-(1,2)-Mannosyl-(1,6)-]Mannosyl-(1,4)-N-Acetyl-Glucosaminyl-(1,4)-[Fucosyl-(1,6)]-N-Acetyl-Glucosaminyl}Asparagine => H+ + Keratan Sulfate I Biosynthesis, Precursor 1 + Cytidine 5'-Monophosphate in the Golgi apparatus. Beta-Galactoside Alpha-2, 3-Sialyltransferase (Complex N-Glycan) (EC 2.4.99.6), encoded by ST3GAL3 or ST3GAL3 or ST3GAL3 or ST3GAL3 or ST3GAL3 or ST3GAL3 or ST3GAL3 or ST3GAL3 or ST3GAL3 or ST3GAL3 or ST3GAL3. PMID 8333853.
- Uridine-5'-Diphosphate-N-Acetyl-Alpha-D-Glucosamine + Keratan Sulfate I Biosynthesis, Precursor 1 => H+ + Uridine Diphosphate + Keratan Sulfate I Biosynthesis, Precursor 2 in the Golgi apparatus. N-Acetyllactosaminide Beta-1, 3-N-Acetylglucosaminyltransferase, Golgi Apparatus (EC 2.4.1.149), encoded by B4GAT1 or B3GNT2 or B3GNT7 or B3GNT3 or B3GNT8 or QTGAL or B3GNT8 or B3GNT2 or B3GNT4. PMID 10747980, 11042166, 12061784, 12512857, 15560372, 15620693, 9405606.
- Uridine-5'-Diphosphate-D-Galactose + Keratan Sulfate I Biosynthesis, Precursor 2 => H+ + Uridine Diphosphate + Keratan Sulfate I Biosynthesis, Precursor 3 in the Golgi apparatus. Beta-N-Acetylglucosaminylglycopeptide Beta-1, 4-Galactosyltransferase, Golgi (EC 2.4.1.38), encoded by B4GALT3 or B4GALT1 or B4GALT2 or B4GALT2 or B4GALT5. PMID 12512857, 1903938, 3094506, 3144273, 9405390, 9435216. Keratan sulfate I biosynthesis NCD
- Uridine-5'-Diphosphate-N-Acetyl-Alpha-D-Glucosamine + Keratan Sulfate I Biosynthesis, Precursor 3 => H+ + Uridine Diphosphate + Keratan Sulfate I Biosynthesis, Precursor 4 in the Golgi apparatus. N-Acetyllactosaminide Beta-1, 3-N-Acetylglucosaminyltransferase, Golgi Apparatus (EC 2.4.1.149), encoded by B3GNT4 or B3GNT8 or B4GAT1 or QTGAL or B3GNT8 or B3GNT7 or B3GNT3 or B3GNT2 or B3GNT2. PMID 10747980, 11042166, 12061784, 12512857, 15560372, 15620693, 9405606.
- Keratan Sulfate I Biosynthesis, Precursor 4 + 3'-Phosphoadenylyl Sulfate => H+ + Keratan Sulfate I Biosynthesis, Precursor 5 + Adenosine 3,5-Bismonophosphate in the Golgi apparatus. Galactose/N-Acetylglucosamine 6-O-Sulfotransferase, Golgi Apparatus, encoded by CHST5 or CHST2 or CHST5 or CHST4 or CHST6. PMID 10330415, 10491328, 10913333, 11278593, 12403612, 12855678, 9722682.
- Uridine-5'-Diphosphate-D-Galactose + Keratan Sulfate I Biosynthesis, Precursor 5 => H+ + Uridine Diphosphate + Keratan Sulfate I Biosynthesis, Precursor 6 in the Golgi apparatus. Beta-N-Acetylglucosaminylglycopeptide Beta-1, 4-Galactosyltransferase, Golgi (EC 2.4.1.38), encoded by B4GALT2 or B4GALT3 or B4GALT1 or B4GALT5 or B4GALT2. PMID 12512857, 1903938, 3094506, 3144273, 9405390, 9435216. Keratan sulfate I biosynthesis NCD
- Uridine-5'-Diphosphate-N-Acetyl-Alpha-D-Glucosamine + Keratan Sulfate I Biosynthesis, Precursor 6 => H+ + Uridine Diphosphate + Keratan Sulfate I Biosynthesis, Precursor 7 in the Golgi apparatus. N-Acetyllactosaminide Beta-1, 3-N-Acetylglucosaminyltransferase, Golgi Apparatus (EC 2.4.1.149), encoded by B3GNT4 or B3GNT8 or B4GAT1 or QTGAL or B3GNT8 or B3GNT7 or B3GNT3 or B3GNT2 or B3GNT2. PMID 10747980, 11042166, 12061784, 12512857, 15560372, 15620693, 9405606.
- Keratan Sulfate I Biosynthesis, Precursor 7 + 3'-Phosphoadenylyl Sulfate => H+ + Keratan Sulfate I Biosynthesis, Precursor 8 + Adenosine 3,5-Bismonophosphate in the Golgi apparatus. Galactose/N-Acetylglucosamine 6-O-Sulfotransferase, Golgi Apparatus, encoded by CHST5 or CHST2 or CHST5 or CHST4 or CHST6. PMID 10330415, 10491328, 10913333, 11278593, 12403612, 12855678, 9722682.
- Uridine-5'-Diphosphate-D-Galactose + Keratan Sulfate I Biosynthesis, Precursor 8 => H+ + Uridine Diphosphate + Keratan Sulfate I Biosynthesis, Precursor 9 in the Golgi apparatus. Beta-N-Acetylglucosaminylglycopeptide Beta-1, 4-Galactosyltransferase, Golgi (EC 2.4.1.38), encoded by B4GALT3 or B4GALT1 or B4GALT2 or B4GALT2 or B4GALT5. PMID 12512857, 1903938, 3094506, 3144273, 9405390, 9435216. Keratan sulfate I biosynthesis NCD
- Uridine-5'-Diphosphate-N-Acetyl-Alpha-D-Glucosamine + Keratan Sulfate I Biosynthesis, Precursor 9 => H+ + Uridine Diphosphate + Keratan Sulfate I Biosynthesis, Precursor 10 in the Golgi apparatus. N-Acetyllactosaminide Beta-1, 3-N-Acetylglucosaminyltransferase, Golgi Apparatus (EC 2.4.1.149), encoded by B3GNT4 or B3GNT8 or B4GAT1 or QTGAL or B3GNT8 or B3GNT7 or B3GNT3 or B3GNT2 or B3GNT2. PMID 10747980, 11042166, 12061784, 12512857, 15560372, 15620693, 9405606.
- Keratan Sulfate I Biosynthesis, Precursor 10 + 3'-Phosphoadenylyl Sulfate => H+ + Keratan Sulfate I Biosynthesis, Precursor 11 + Adenosine 3,5-Bismonophosphate in the Golgi apparatus. Galactose/N-Acetylglucosamine 6-O-Sulfotransferase, Golgi Apparatus, encoded by CHST5 or CHST2 or CHST5 or CHST4 or CHST6. PMID 10330415, 10491328, 10913333, 11278593, 12403612, 12855678, 9722682.
- Uridine-5'-Diphosphate-D-Galactose + Keratan Sulfate I Biosynthesis, Precursor 11 => H+ + Uridine Diphosphate + Keratan Sulfate I Biosynthesis, Precursor 12 in the Golgi apparatus. Beta-N-Acetylglucosaminylglycopeptide Beta-1, 4-Galactosyltransferase, Golgi (EC 2.4.1.38), encoded by B4GALT3 or B4GALT1 or B4GALT2 or B4GALT2 or B4GALT5. PMID 12512857, 1903938, 3094506, 3144273, 9405390, 9435216. Keratan sulfate I biosynthesis NCD
- Uridine-5'-Diphosphate-N-Acetyl-Alpha-D-Glucosamine + Keratan Sulfate I Biosynthesis, Precursor 12 => H+ + Uridine Diphosphate + Keratan Sulfate I Biosynthesis, Precursor 13 in the Golgi apparatus. N-Acetyllactosaminide Beta-1, 3-N-Acetylglucosaminyltransferase, Golgi Apparatus (EC 2.4.1.149), encoded by B3GNT4 or B3GNT8 or B4GAT1 or QTGAL or B3GNT8 or B3GNT7 or B3GNT3 or B3GNT2 or B3GNT2. PMID 10747980, 11042166, 12061784, 12512857, 15560372, 15620693, 9405606.
- Keratan Sulfate I Biosynthesis, Precursor 13 + 3'-Phosphoadenylyl Sulfate => H+ + Keratan Sulfate I Biosynthesis, Precursor 14 + Adenosine 3,5-Bismonophosphate in the Golgi apparatus. Galactose/N-Acetylglucosamine 6-O-Sulfotransferase, Golgi Apparatus, encoded by CHST5 or CHST2 or CHST5 or CHST4 or CHST6. PMID 10330415, 10491328, 10913333, 11278593, 12403612, 12855678, 9722682.
- Uridine-5'-Diphosphate-D-Galactose + Keratan Sulfate I Biosynthesis, Precursor 14 => H+ + Uridine Diphosphate + Keratan Sulfate I Biosynthesis, Precursor 15 in the Golgi apparatus. Beta-N-Acetylglucosaminylglycopeptide Beta-1, 4-Galactosyltransferase, Golgi (EC 2.4.1.38), encoded by B4GALT5 or B4GALT1 or B4GALT3 or B4GALT2 or B4GALT2. PMID 12512857, 1903938, 3094506, 3144273, 9405390, 9435216. Keratan sulfate I biosynthesis NCD
- Uridine-5'-Diphosphate-N-Acetyl-Alpha-D-Glucosamine + Keratan Sulfate I Biosynthesis, Precursor 15 => H+ + Uridine Diphosphate + Keratan Sulfate I Biosynthesis, Precursor 16 in the Golgi apparatus. N-Acetyllactosaminide Beta-1, 3-N-Acetylglucosaminyltransferase, Golgi Apparatus (EC 2.4.1.149), encoded by QTGAL or B3GNT4 or B3GNT3 or B3GNT8 or B3GNT2 or B3GNT8 or B3GNT2 or B4GAT1 or B3GNT7. PMID 10747980, 11042166, 12061784, 12512857, 15560372, 15620693, 9405606.
- Keratan Sulfate I Biosynthesis, Precursor 16 + 3'-Phosphoadenylyl Sulfate => H+ + Keratan Sulfate I Biosynthesis, Precursor 17 + Adenosine 3,5-Bismonophosphate in the Golgi apparatus. Galactose/N-Acetylglucosamine 6-O-Sulfotransferase, Golgi Apparatus, encoded by CHST5 or CHST2 or CHST5 or CHST4 or CHST6. PMID 10330415, 10491328, 10913333, 11278593, 12403612, 12855678, 9722682.
- Uridine-5'-Diphosphate-D-Galactose + Keratan Sulfate I Biosynthesis, Precursor 17 => H+ + Uridine Diphosphate + Keratan Sulfate I Biosynthesis, Precursor 18 in the Golgi apparatus. Beta-N-Acetylglucosaminylglycopeptide Beta-1, 4-Galactosyltransferase, Golgi (EC 2.4.1.38), encoded by B4GALT3 or B4GALT2 or B4GALT2 or B4GALT1 or B4GALT5. PMID 12512857, 1903938, 3094506, 3144273, 9405390, 9435216. Keratan sulfate I biosynthesis NCD
- Uridine-5'-Diphosphate-N-Acetyl-Alpha-D-Glucosamine + Keratan Sulfate I Biosynthesis, Precursor 18 => H+ + Uridine Diphosphate + Keratan Sulfate I Biosynthesis, Precursor 19 in the Golgi apparatus. N-Acetyllactosaminide Beta-1, 3-N-Acetylglucosaminyltransferase, Golgi Apparatus (EC 2.4.1.149), encoded by B3GNT4 or B3GNT2 or B4GAT1 or QTGAL or B3GNT8 or B3GNT7 or B3GNT8 or B3GNT3 or B3GNT2. PMID 10747980, 11042166, 12061784, 12512857, 15560372, 15620693, 9405606.
- Keratan Sulfate I Biosynthesis, Precursor 19 + 3'-Phosphoadenylyl Sulfate => H+ + Keratan Sulfate I Biosynthesis, Precursor 20 + Adenosine 3,5-Bismonophosphate in the Golgi apparatus. Galactose/N-Acetylglucosamine 6-O-Sulfotransferase, Golgi Apparatus (EC 2.8.2.17), encoded by CHST5 or CHST2 or CHST5 or CHST4 or CHST6. PMID 10330415, 10491328, 10913333, 11278593, 12403612, 12855678, 9722682.
- Uridine-5'-Diphosphate-D-Galactose + Keratan Sulfate I Biosynthesis, Precursor 20 => H+ + Uridine Diphosphate + Keratan Sulfate I Biosynthesis, Precursor 21 in the Golgi apparatus. Beta-N-Acetylglucosaminylglycopeptide Beta-1, 4-Galactosyltransferase, Golgi (EC 2.4.1.38), encoded by B4GALT3 or B4GALT1 or B4GALT2 or B4GALT2 or B4GALT5. PMID 12512857, 1903938, 3094506, 3144273, 9405390, 9435216. Keratan sulfate I biosynthesis NCD
- Uridine-5'-Diphosphate-N-Acetyl-Alpha-D-Glucosamine + Keratan Sulfate I Biosynthesis, Precursor 21 => H+ + Uridine Diphosphate + Keratan Sulfate I Biosynthesis, Precursor 22 in the Golgi apparatus. N-Acetyllactosaminide Beta-1, 3-N-Acetylglucosaminyltransferase, Golgi Apparatus (EC 2.4.1.149), encoded by B3GNT4 or B3GNT8 or B4GAT1 or QTGAL or B3GNT8 or B3GNT7 or B3GNT3 or B3GNT2 or B3GNT2. PMID 10747980, 11042166, 12061784, 12512857, 15560372, 15620693, 9405606.
- Keratan Sulfate I Biosynthesis, Precursor 22 + 3'-Phosphoadenylyl Sulfate => H+ + Keratan Sulfate I Biosynthesis, Precursor 23 + Adenosine 3,5-Bismonophosphate in the Golgi apparatus. Galactose/N-Acetylglucosamine 6-O-Sulfotransferase, Golgi Apparatus (EC 2.8.2.23), encoded by CHST5 or CHST2 or CHST5 or CHST4 or CHST6. PMID 10330415, 10491328, 10913333, 11278593, 12403612, 12855678, 9722682.
- Uridine-5'-Diphosphate-D-Galactose + Keratan Sulfate I Biosynthesis, Precursor 23 => H+ + Uridine Diphosphate + Keratan Sulfate I Biosynthesis, Precursor 24 in the Golgi apparatus. Beta-N-Acetylglucosaminylglycopeptide Beta-1, 4-Galactosyltransferase, Golgi (EC 2.4.1.38), encoded by B4GALT3 or B4GALT1 or B4GALT2 or B4GALT2 or B4GALT5. PMID 12512857, 1903938, 3094506, 3144273, 9405390, 9435216. Keratan sulfate I biosynthesis NCD
- Uridine-5'-Diphosphate-N-Acetyl-Alpha-D-Glucosamine + Keratan Sulfate I Biosynthesis, Precursor 24 => H+ + Uridine Diphosphate + Keratan Sulfate I Biosynthesis, Precursor 25 in the Golgi apparatus. N-Acetyllactosaminide Beta-1, 3-N-Acetylglucosaminyltransferase, Golgi Apparatus (EC 2.4.1.149), encoded by B3GNT4 or B3GNT8 or B4GAT1 or QTGAL or B3GNT8 or B3GNT7 or B3GNT3 or B3GNT2 or B3GNT2. PMID 10747980, 11042166, 12061784, 12512857, 15560372, 15620693, 9405606.
- Keratan Sulfate I Biosynthesis, Precursor 25 + 3'-Phosphoadenylyl Sulfate => H+ + Keratan Sulfate I Biosynthesis, Precursor 26 + Adenosine 3,5-Bismonophosphate in the Golgi apparatus. Galactose/N-Acetylglucosamine 6-O-Sulfotransferase, Golgi Apparatus (EC 3.1.6.15), encoded by CHST5 or CHST2 or CHST5 or CHST4 or CHST6. PMID 10330415, 10491328, 10913333, 11278593, 12403612, 12855678, 9722682.
- Uridine-5'-Diphosphate-D-Galactose + Keratan Sulfate I Biosynthesis, Precursor 26 => H+ + Uridine Diphosphate + Keratan Sulfate I Biosynthesis, Precursor 27 in the Golgi apparatus. Beta-N-Acetylglucosaminylglycopeptide Beta-1, 4-Galactosyltransferase, Golgi (EC 2.4.1.38), encoded by B4GALT3 or B4GALT2 or B4GALT2 or B4GALT1 or B4GALT5. PMID 12512857, 1903938, 3094506, 3144273, 9405390, 9435216. Keratan sulfate I biosynthesis NCD
- Uridine-5'-Diphosphate-N-Acetyl-Alpha-D-Glucosamine + Keratan Sulfate I Biosynthesis, Precursor 27 => H+ + Uridine Diphosphate + Keratan Sulfate I Biosynthesis, Precursor 28 in the Golgi apparatus. N-Acetyllactosaminide Beta-1, 3-N-Acetylglucosaminyltransferase, Golgi Apparatus (EC 2.4.1.149), encoded by B3GNT4 or B3GNT8 or B4GAT1 or QTGAL or B3GNT8 or B3GNT7 or B3GNT3 or B3GNT2 or B3GNT2. PMID 10747980, 11042166, 12061784, 12512857, 15560372, 15620693, 9405606.
- Keratan Sulfate I Biosynthesis, Precursor 28 + 3'-Phosphoadenylyl Sulfate => H+ + Keratan Sulfate I Biosynthesis, Precursor 29 + Adenosine 3,5-Bismonophosphate in the Golgi apparatus. Galactose/N-Acetylglucosamine 6-O-Sulfotransferase, Golgi Apparatus (EC 3.1.6.15), encoded by CHST5 or CHST2 or CHST4 or CHST6 or CHST5. PMID 10330415, 10491328, 10913333, 11278593, 12403612, 12855678, 9722682.
- Uridine-5'-Diphosphate-D-Galactose + Keratan Sulfate I Biosynthesis, Precursor 29 => H+ + Uridine Diphosphate + Keratan Sulfate I Biosynthesis, Precursor 30 in the Golgi apparatus. Beta-N-Acetylglucosaminylglycopeptide Beta-1, 4-Galactosyltransferase, Golgi (EC 2.4.1.38), encoded by B4GALT3 or B4GALT1 or B4GALT2 or B4GALT2 or B4GALT5. PMID 12512857, 1903938, 3094506, 3144273, 9405390, 9435216. Keratan sulfate I biosynthesis NCD
- Uridine-5'-Diphosphate-N-Acetyl-Alpha-D-Glucosamine + Keratan Sulfate I Biosynthesis, Precursor 30 => H+ + Uridine Diphosphate + Keratan Sulfate I Biosynthesis, Precursor 31 in the Golgi apparatus. N-Acetyllactosaminide Beta-1, 3-N-Acetylglucosaminyltransferase, Golgi Apparatus (EC 2.4.1.149), encoded by B3GNT4 or B3GNT8 or B4GAT1 or QTGAL or B3GNT8 or B3GNT7 or B3GNT3 or B3GNT2 or B3GNT2. PMID 10747980, 11042166, 12061784, 12512857, 15560372, 15620693, 9405606.
- Keratan Sulfate I Biosynthesis, Precursor 31 + 3'-Phosphoadenylyl Sulfate => H+ + Keratan Sulfate I Biosynthesis, Precursor 32 + Adenosine 3,5-Bismonophosphate in the Golgi apparatus. Galactose/N-Acetylglucosamine 6-O-Sulfotransferase, Golgi Apparatus (EC 3.1.6.15), encoded by CHST6 or CHST4 or CHST5 or CHST5 or CHST2. PMID 10330415, 10491328, 10913333, 11278593, 12403612, 12855678, 9722682.
- Uridine-5'-Diphosphate-D-Galactose + Keratan Sulfate I Biosynthesis, Precursor 32 => H+ + Uridine Diphosphate + Keratan Sulfate I Biosynthesis, Precursor 33 in the Golgi apparatus. Beta-N-Acetylglucosaminylglycopeptide Beta-1, 4-Galactosyltransferase, Golgi (EC 2.4.1.38), encoded by B4GALT3 or B4GALT1 or B4GALT2 or B4GALT2 or B4GALT5. PMID 12512857, 1903938, 3094506, 3144273, 9405390, 9435216. Keratan sulfate I biosynthesis NCD
- Uridine-5'-Diphosphate-N-Acetyl-Alpha-D-Glucosamine + Keratan Sulfate I Biosynthesis, Precursor 33 => H+ + Uridine Diphosphate + Keratan Sulfate I Biosynthesis, Precursor 34 in the Golgi apparatus. N-Acetyllactosaminide Beta-1, 3-N-Acetylglucosaminyltransferase, Golgi Apparatus (EC 2.4.1.149), encoded by B3GNT4 or B3GNT8 or B4GAT1 or QTGAL or B3GNT8 or B3GNT7 or B3GNT3 or B3GNT2 or B3GNT2. PMID 10747980, 11042166, 12061784, 12512857, 15560372, 15620693, 9405606.
- Keratan Sulfate I Biosynthesis, Precursor 34 + 3'-Phosphoadenylyl Sulfate => H+ + Keratan Sulfate I Biosynthesis, Precursor 35 + Adenosine 3,5-Bismonophosphate in the Golgi apparatus. Galactose/N-Acetylglucosamine 6-O-Sulfotransferase, Golgi Apparatus (EC 2.8.2.5), encoded by CHST5 or CHST2 or CHST5 or CHST4 or CHST6. PMID 10330415, 10491328, 10913333, 11278593, 12403612, 12855678, 9722682.
- Uridine-5'-Diphosphate-D-Galactose + Keratan Sulfate I Biosynthesis, Precursor 35 => H+ + Uridine Diphosphate + Keratan Sulfate I Biosynthesis, Precursor 36 in the Golgi apparatus. Beta-N-Acetylglucosaminylglycopeptide Beta-1, 4-Galactosyltransferase, Golgi (EC 2.4.1.38), encoded by B4GALT3 or B4GALT2 or B4GALT2 or B4GALT1 or B4GALT5. PMID 12512857, 1903938, 3094506, 3144273, 9405390, 9435216. Keratan sulfate I biosynthesis NCD
- Keratan Sulfate I Biosynthesis, Precursor 36 + 3'-Phosphoadenylyl Sulfate => H+ + Adenosine 3,5-Bismonophosphate + Keratan Sulfate I in the Golgi apparatus. Galactose/N-Acetylglucosamine 6-O-Sulfotransferase, Golgi Apparatus (EC 2.8.2.5), encoded by CHST1 or CHST3. PMID 12403612, 8991509, 9405439, 9714738.

Genes: B3GNT4, B3GNT2, B4GAT1, QTGAL, B3GNT8, B3GNT7, B3GNT3, B4GALT5, B4GALT1, B4GALT3, B4GALT2, ST3GAL4, ST3GAL1, ST3GAL2, ST3GAL3, CHST5, CHST2, CHST4, CHST6, CHST1, CHST3